MNXR201495: reaction in the MetaNetX namespace

Reaction: PMF (MNXM01) [side 1] + N,N-dimethylglycine (MNXM464) [side 1] = PMF (MNXM01) [side 2] + N,N-dimethylglycine (MNXM464) [side 2]
Mass and charge balanced. Transport between compartments.
Compounds:
- PMF (MNXM01; mnx:PMF), H, charge 1, SMILES [H+]
- N,N-dimethylglycine (MNXM464; chebi:58251), C4H9NO2, charge 0, SMILES C[NH+](C)CC(=O)[O-]

The same reaction in each source database:
- Rhea 70659: N,N-dimethylglycine(in) + H(+)(in) = N,N-dimethylglycine(out) + H(+)(out)
